Caption: a Schematic illustration of the in-situ laser-irradiated single-molecule conductance measurement setup, DASAs isomerize between linear and cyclic in a 1,2,4-trichlorobenzene (TCB) droplet under the control of a 635 nm laser. b Schematic illustration of the donor pathway and π-bridge pathway in DASAs. c General chemical structure of linear and cyclic DASAs. d Chemical structures of DASAs with a single anchoring site (DAS and SDA), two anchoring sites (SDAS and SSDA), and three anchoring sites (SSDAS), a molecule with three anchoring sites enabling alternative two-terminal junction configurations
Paper: Photogated two conductive pathways of donor-acceptor Stenhouse adducts in single-molecule junctions. Fanxi Sun, et al. Nat Commun. 2026;17(NA). PMC13022350, F1
Pathway figure: Single-molecule conductance measurement setup and basic information of thiomethyl-anchored DASAs
